Rhobtb3 (MGI:MGI:1920546)
Organism: Mus musculus
Type: Gene Ontology causal activity model

Annotated activities:
- Rhobtb3 acts causally upstream of or within male gonad development [PMID 24923387]
- Rhobtb3 has protein binding; input Lrrc41 [PMID 22709582]
Other statements:
- Rhobtb3 (located in cytoplasm) [PMID 22709582]